(2-(5-amino-2-(4-fluorophenyl)-1,6-dihydro-6-oxo-1-pyrimidinyl)-N-(1-((5-methoxycarbonyl-2-benzoxazolyl)carbonyl)-2-phenylethyl)acetamide)
Homo sapiens, Comparative Toxicogenomics Database, MeSH C477861

(2-(5-amino-2-(4-fluorophenyl)-1,6-dihydro-6-oxo-1-pyrimidinyl)-N-(1-((5-methoxycarbonyl-2-benzoxazolyl)carbonyl)-2-phenylethyl)acetamide) results in decreased activity of protein:
- CMA1, CTSG (PMID 12499574)
